Gnas (MGI:MGI:95777)
Organism: Mus musculus
Type: Gene Ontology causal activity model

Annotated activities:
- Gnas has GTPase activity [PMID 3092218]
- Gnas has alkylglycerophosphoethanolamine phosphodiesterase activity [PMID 21812758]
- Gnas acts causally upstream of or within embryonic hindlimb morphogenesis (results in morphogenesis of femur) [PMID 15797856]
- Gnas acts causally upstream of or within energy reserve metabolic process [PMID 10712433]
- Gnas acts causally upstream of or within positive regulation of osteoclast differentiation [PMID 15797856]
- Gnas acts causally upstream of or within response to xenobiotic stimulus [PMID 11438605]
- Gnas acts causally upstream of or within embryonic hindlimb morphogenesis (results in morphogenesis of compact bone) [PMID 15797856]
- Gnas acts causally upstream of or within cartilage development (results in development of Meckel's cartilage) [PMID 15797856]
- Gnas acts causally upstream of or within endochondral ossification [PMID 15797856]
- Gnas acts causally upstream of or within positive regulation of osteoblast differentiation [PMID 15797856]
- Gnas acts causally upstream of or within regulation of parathyroid hormone secretion [PMID 15811946]
- Gnas acts causally upstream of or within multicellular organism growth [PMID 20427744]
- Gnas acts causally upstream of or within embryonic cranial skeleton morphogenesis [PMID 15797856]
- Gnas acts causally upstream of or within skin development (results in development of skin) [PMID 20427744]
- Gnas acts causally upstream of or within post-embryonic development [PMID 15797856]
- Gnas acts causally upstream of or within adenylate cyclase-activating dopamine receptor signaling pathway (occurs in corpus striatum) [PMID 17194762]
- Gnas acts causally upstream of or within genomic imprinting [PMID 20427744]
- Gnas acts causally upstream of or within adenylate cyclase-activating G protein-coupled receptor signaling pathway [PMID 2826231]
- Gnas acts causally upstream of or within tissue homeostasis (occurs in skin) [PMID 20427744]
- Gnas acts causally upstream of or within post-embryonic body morphogenesis [PMID 15797856]
- Gnas acts causally upstream of or within G protein-coupled receptor signaling pathway [PMID 2508088]
- Gnas acts causally upstream of or within skeletal system development [PMID 15797856]
- Gnas has protein binding; input Adgrf1 [PMID 27759003]
- Gnas has protein binding; input Adgrv1 [PMID 24191038]
- Gnas has protein binding; input Drd1 [PMID 9016340]
Other statements:
- Gnas (located in dendrite) [PMID 19966281]
- Gnas (located in membrane) [PMID 9322912]
- Gnas (part of heterotrimeric G-protein complex) [PMID 2508088]